EC 4.1.1.93: pyrrole-2-carboxylate decarboxylase

Class: Lyases (EC 4.-.-.-) > Carbon-carbon lyases (EC 4.1.-.-) > Carboxy-lyases (EC 4.1.1.-)
Reaction catalysed:
- pyrrole-2-carboxylate + H(+) = 1H-pyrrole + CO2
- pyrrole-2-carboxylate + H2O = 1H-pyrrole + hydrogencarbonate
Rhea reactions: pyrrole-2-carboxylate + H(+) = 1H-pyrrole + CO2 (RHEA:31375); pyrrole-2-carboxylate + H2O = 1H-pyrrole + hydrogencarbonate (RHEA:31379)
Comments:
- The enzyme catalyzes both the carboxylation and decarboxylation reactions.
- However, while bicarbonate is the preferred substrate for the carboxylation reaction, decarboxylation produces carbon dioxide.
- The enzyme is activated by carboxylic acids.
Cofactors recorded on its proteins: prenylated FMN (1), Mn(2+) (1), K(+) (1)

Swiss-Prot proteins (1 in 1 organisms):
- Pseudomonas aeruginosa (strain ATCC 15692 / DSM 22644 / CIP 104116 / JCM 14847 / LMG 12228 / 1C / PRS 101 / PAO1): hudA (Q9I6N5)
